Gon4l-Hdac1-Sin3a-Yy1 complex
Mus musculus, CORUM

Synonyms: Gon4l-Yy1-Sin3a -Hdac1 complex
Functions: regulation of transcription, DNA-templated; nucleus
Cell line: B cell line M12.4.1
Purification: coimmunoprecipitation
Reference: PMID 21454521

Subunits (4):
- Gon4l (gon-4 like): GON-4-like protein
- Hdac1 (histone deacetylase 1): Histone deacetylase 1
- Sin3a (SIN3 transcription regulator family member A): Paired amphipathic helix protein Sin3a
- Yy1 (YY1 transcription factor): Transcriptional repressor protein YY1
